# Uracil Degradation III (SMP0002040, PW002026)

Organism: Escherichia coli
Category: Metabolite Pathway / Metabolic

## Reactions and transport
1. FMNH2 + Oxygen + Uracil => Hydrogen Ion + Flavin Mononucleotide + Peroxyaminoacrylate; catalysed by Putative monooxygenase rutA (rutA); EC 1.14.99.46
2. Water + Peroxyaminoacrylate => Hydrogen Ion + Carbamic acid + 3-Aminoacrylate; catalysed by Putative isochorismatase family protein rutB (rutB); EC 3.5.1.110
3. 2 Hydrogen Ion + Carbamic acid => Ammonium + Carbon dioxide
4. an unknown reduced electron acceptor + 3-Aminoacrylate => 2-Aminoacrylic acid + an unknown oxidized electron acceptor; catalysed by UPF0076 protein rutC (rutC); EC 1.-.-.-
5. Water + 2-Aminoacrylic acid + Hydrogen Ion => Malonic semialdehyde + Ammonium; catalysed by Protein rutD (rutD); EC 3.5.1.-
6. Malonic semialdehyde + Hydrogen Ion + NADPH => Hydroxypropionic acid + NADP; catalysed by 3-hydroxy acid dehydrogenase (ydfG), Putative NADH dehydrogenase/NAD(P)H nitroreductase rutE (rutE); EC 1.1.1.-

## Linked pathways
Purine Degradation (SMP0001901) via Uracil

## Proteins
Putative monooxygenase rutA (rutA, P75898); UPF0076 protein rutC (rutC, P0AFQ5); NADP-dependent L-serine/L-allo-threonine dehydrogenase ydfG (ydfG, P39831); Putative isochorismatase family protein rutB (rutB, P75897); Protein rutD (rutD, P75895); Putative NADH dehydrogenase/NAD(P)H nitroreductase rutE (rutE, P75894)

## Metabolites
2-Aminoacrylic acid; 3-Aminoacrylate; Ammonium; Carbamic acid; Carbon dioxide; FMNH2; Flavin Mononucleotide; Hydrogen Ion; Hydroxypropionic acid; Malonic semialdehyde; NADP; NADPH; Oxygen; Peroxyaminoacrylate; Uracil; Water; an unknown oxidized electron acceptor; an unknown reduced electron acceptor

## Description
Uracil is a pyrimidine nucleobase found in RNA, and can be used as a source of nitrogen for E. coli. There are at least three pathways through which uracil is degraded. This one begins with uracil, which originates from purine degradation. The putative monooxygenase enzyme rutA catalyzes the breakdown of uracil into peroxyaminoacrylate, using FMNH2 as a cofactor. Peroxyaminoacrylate is then broken down into both carbamic acid and 3-aminoacrylate following the addition of a water molecule by the putative isochorismatase family protein rutB. Carbamic acid can then spontaneously, with the addition of a hydrogen ion, split into an ammonium ion and a molecule of carbon dioxide. 3-aminoacrylate, on the other hand, is catalyzed by the UPF0076 protein rutC to form 2-aminoacrylic acid. This compound enters into a reaction catalyzed by protein rutD, which adds a water molecule and hydrogen ion and forms malonic semialdehyde with ammonium being a byproduct. Finally, the putative NADH dehydrogenase/NAD(P)H nitroreductase rutE complex converts malonic semialdehyde into hydroxypropionic acid, which is then used to form other necessary chemicals. The ammonium ions produced will be the important source of nitrogen for the bacteria.

## References
PMID 13416173, PMID 16655478, PMID 13428755, PMID 20400551, PMID 8905232, PMID 9278503, PMID 16738553, PMID 9097039